Pathway figure: MicroRNA Profiling in Prostate Cancer - The Diagnostic Potential of Urinary miR-205 and miR-214
Paper: MicroRNA Profiling in Prostate Cancer - The Diagnostic Potential of Urinary miR-205 and miR-214. Anvesha Srivastava, et al. PLoS One. 2013;8(10):e76994. PMC3805541, Figure 3
Text mining of the figure suggests these Homo sapiens genes: XBP1, ESRRG, IL24, KIT, MED1, INHBA, SORBS1, MTOR, PRKCE, ESR1, SELE, TP53, HOXB5, VEGFA, ICAM1, NFAT5, ACSL1, POU4F2, MAP2K3, FOS, TNFSF10, DDIT4, BNIP3, BMF, EZH2, TIMP3

Caption: Pathway network was constructed for commonly predicted target mRNAs of differentially modulated miRNAs (miR-205, miR-214, miR-221 and miR99b), by using Pathway Studio 9.0 (A) Commonly predicted miRNA targets with common regulators. (B) Directly interacting targets.
